Pathway figure: Summative mechanistic approach of cigarette smoking–induced PDAC is summarized in this diagram
Paper: The Diverse Involvement of Cigarette Smoking in Pancreatic Cancer Development and Prognosis. Simcha Weissman, et al. Pancreas. 2020 May-Jun;49(5):612-620. PMC7249487, F2

Caption: The summative mechanistic approach of cigarette smoking–induced PDAC is summarized in this diagram. It consists of the ability of cigarette smoke to change the microenvironment, cause long-standing inflammation, increase miRNA expression, induce KRAS mutations, affect signaling pathways, and alter enzyme secretion. Understanding the combined mechanistic pathway will yield positive outcomes in terms of drug discovery and reduced PDAC-related mortality.
